superpathway of methionine degradation
Source: HumanCyc, through Pathway Commons. Organism: Homo sapiens.
The pairs below are inferred automatically from reactions and complexes. Any citations are for those, not for the pair itself.

Network:
S-adenosyl-L-methionine zwitterion affects CBS [PMID 681363, 1164439, 19531479].
AHCY catalyses a step that precedes the step catalysed by BHMT2 [PMID 2596825, 9281325, 9586999, 12590576, 18230605, 18769049]; BHMT [PMID 2596825, 8798461, 9281325, 9586999, 12590576, 18457970 and 1 more]; CBS [PMID 681363, 1711890, 6456763, 7305945, 9586999, 10052942 and 4 more]; CTH [PMID 9586999, 10212249, 12590576, 18769049, 19261609, 23600844]; MTR [PMID 2407589, 2596825, 8968736, 8968737, 9013615, 9586999 and 3 more].
Each of AHCYL1, AHCYL2 catalyses a step that precedes the step catalysed by BHMT2 [PMID 18230605]; BHMT [PMID 8798461]; CBS [PMID 681363, 19531479]; CTH [PMID 19261609, 23600844]; MTR [PMID 2407589, 9013615].
Each of BCKDHA, BCKDHB, DBT, DLD catalyses a step that precedes the step catalysed by PCCA, PCCB [PMID 3718468, 8434582].
BHMT catalyses a step that precedes the step catalysed by MAT1A [PMID 8770875, 8798461, 9175157, 9281325, 9482646, 10514445 and 3 more]; MAT2A, MAT2B [PMID 8798461, 9175157, 9281325, 10514445, 10644686, 12163696 and 1 more].
BHMT2 catalyses a step that precedes the step catalysed by MAT1A [PMID 8770875, 9175157, 9281325, 9482646, 10514445, 10644686 and 2 more]; MAT2A, MAT2B [PMID 9175157, 9281325, 10514445, 10644686, 12163696, 18230605].
CBS catalyses a step that precedes the step catalysed by CTH [PMID 681363, 6456763, 10052942, 10212249, 11524006, 19261609 and 1 more].
CDO1 catalyses a step that precedes the step catalysed by GOT1 [PMID 3346220, 14514920, 17135237].
CTH catalyses a step that precedes the step catalysed by BCKDHA, BCKDHB, DBT, DLD [PMID 3718468, 10212249, 19261609, 23600844]; CBS [PMID 6456763, 10052942, 10212249, 11524006, 18029544, 19261609 and 2 more]; CDO1 [PMID 10212249, 10727430, 14514920, 15189131, 17135237, 19261609]; GOT1 [PMID 7113743, 10212249, 10727430, 15189131, 19261609, 23600844 and 1 more].
MCEE catalyses a step that precedes the step catalysed by MMUT [PMID 1346616, 1670635, 1970180, 1977311, 2567699, 7909321 and 13 more].
MTR catalyses a step that precedes the step catalysed by MAT1A [PMID 2407589, 8770875, 8968736, 8968737, 9013615, 9175157 and 5 more]; MAT2A, MAT2B [PMID 2407589, 8968736, 8968737, 9013615, 9175157, 10514445 and 3 more].
Each of PCCA, PCCB catalyses a step that precedes the step catalysed by MCEE [PMID 3460076, 6765947, 8188292, 8434582, 11481338, 13752080 and 2 more].
2-oxobutanoate is consumed under control of BCKDHA, BCKDHB, DBT, DLD [PMID 3718468].
2-oxoglutarate(2-) is consumed under control of GOT1 [PMID 2225456, 2241899, 3346220, 6930651, 7113743, 7460273 and 3 more].
sulfite is consumed under control of SUOX [PMID 956383, 16475804, 17459792].
Each of hydrogencarbonate, propionyl-CoA(4-) is consumed under control of PCCA, PCCB [PMID 3460076, 8188292, 8434582].
glycine betaine is consumed under control of BHMT [PMID 8798461, 9281325, 18230605, 18457970, 23665415].
L-serine zwitterion is consumed under control of CBS [PMID 681363, 6456763, 10052942, 11524006, 19531479].
L-cysteine zwitterion is consumed under control of CDO1 [PMID 17135237].
coenzyme A(4-) is consumed under control of BCKDHA, DBT [PMID 1429740, 2188967, 2365818, 2914958, 3718468, 7918575 and 4 more]; BCKDHB [PMID 1429740, 2188967, 2365818, 2699399, 2914958, 3718468 and 6 more]; DLD [PMID 1429740, 1542694, 2188967, 2365818, 2914958, 3174635 and 16 more].
(R)-methylmalonyl-CoA(5-) is consumed under control of MMUT [PMID 1346616, 8990001].
(S)-methylmalonyl-CoA(5-) is consumed under control of MCEE [PMID 11481338].
L-methionine zwitterion is consumed under control of MAT1A [PMID 8770875, 9175157, 9482646, 10514445, 10644686, 12163696]; MAT2A, MAT2B [PMID 9175157, 10514445, 10644686, 12163696].
S-adenosyl-L-homocysteine zwitterion is consumed under control of AHCYL1, AHCYL2; AHCY [PMID 9586999, 12590576, 15024124, 18769049].
L-cystathionine dizwitterion is consumed under control of CTH [PMID 10212249].
L-homocysteine zwitterion is consumed under control of BHMT2 [PMID 18230605]; BHMT [PMID 8798461]; CBS [PMID 681363, 19531479]; MTR [PMID 2407589, 9013615].
S-methyl-L-methionine zwitterion is consumed under control of BHMT2 [PMID 18230605].
3-sulfino-L-alanine(1-) is consumed under control of GOT1 [PMID 3346220].
3-sulfinatopyruvate(2-) is used to produce pyruvate, sulfite.
2-oxobutanoate is used to produce propionyl-CoA(4-) [PMID 283398, 2649080, 3718468, 9381974].
2-oxoglutarate(2-) is used to produce 3-sulfinatopyruvate(2-); L-glutamate(1-) [PMID 429360, 454616, 754189, 1737786, 1931970, 1973834 and 49 more].
sulfite is used to produce hydrogen peroxide, sulfate [PMID 16475804, 17459792].
Each of hydrogencarbonate, propionyl-CoA(4-) is used to produce (S)-methylmalonyl-CoA(5-) [PMID 3460076, 8188292].
glycine betaine is used to produce L-methionine zwitterion, N,N-dimethylglycine zwitterion [PMID 18457970].
L-serine zwitterion is used to produce L-cystathionine dizwitterion.
L-cysteine zwitterion is used to produce 3-sulfino-L-alanine(1-) [PMID 17135237].
coenzyme A(4-) is used to produce propionyl-CoA(4-) [PMID 283398, 676035, 1121274, 1527093, 1679347, 1703300 and 33 more].
(R)-methylmalonyl-CoA(5-) is used to produce succinyl-CoA(5-) [PMID 8990001].
(S)-methylmalonyl-CoA(5-) is used to produce (R)-methylmalonyl-CoA(5-) [PMID 11481338].
L-methionine zwitterion is used to produce S-adenosyl-L-methionine zwitterion [PMID 9175157, 10514445, 10644686, 12163696].
S-adenosyl-L-homocysteine zwitterion is used to produce adenosine [PMID 9586999, 12590576]; L-homocysteine zwitterion, S-adenosyl-L-methionine zwitterion.
L-cystathionine dizwitterion is used to produce 2-oxobutanoate, L-cysteine zwitterion, ammonium.
L-homocysteine zwitterion is used to produce L-cystathionine dizwitterion, L-methionine zwitterion, N,N-dimethylglycine zwitterion, tetrahydrofolyl-poly(glutamic acid) macromolecule.
S-methyl-L-methionine zwitterion is used to produce L-methionine zwitterion.
S-adenosyl-L-methionine zwitterion is used to produce S-adenosyl-L-homocysteine zwitterion [PMID 14705, 657528, 1508200, 1556110, 2585022, 2758725 and 350 more].
3-sulfino-L-alanine(1-) is used to produce 3-sulfinatopyruvate(2-); L-glutamate(1-) [PMID 3346220].
AHCY controls production of adenosine [PMID 1711890, 2596825, 7305945, 9586999, 12590576, 18769049]; L-homocysteine zwitterion [PMID 18769049].
Each of AHCYL1, AHCYL2 controls production of L-homocysteine zwitterion, adenosine.
Each of BCKDHA, BCKDHB, DBT, DLD controls production of propionyl-CoA(4-) [PMID 3718468].
BHMT controls production of L-methionine zwitterion, N,N-dimethylglycine zwitterion [PMID 8798461, 18457970].
BHMT2 controls production of L-methionine zwitterion [PMID 18230605].
CBS controls production of L-cystathionine dizwitterion [PMID 681363, 19531479].
CDO1 controls production of 3-sulfino-L-alanine(1-) [PMID 14514920, 17135237].
CTH controls production of 2-oxobutanoate, ammonium [PMID 6461656, 10212249, 10727430, 15189131, 19261609, 23600844]; L-cysteine zwitterion [PMID 10212249, 19261609].
GOT1 controls production of 3-sulfinatopyruvate(2-) [PMID 3346220]; L-glutamate(1-) [PMID 2225456, 2241899, 3346220, 6930651, 7113743, 7460273 and 3 more].
Each of MAT1A, MAT2A, MAT2B controls production of S-adenosyl-L-methionine zwitterion [PMID 9175157, 10514445, 10644686, 12163696].
MCEE controls production of (R)-methylmalonyl-CoA(5-) [PMID 11481338].
MMUT controls production of succinyl-CoA(5-) [PMID 1346616, 2567699, 8990001, 12438653, 15523652, 16281286 and 3 more].
MTR controls production of L-methionine zwitterion, tetrahydrofolyl-poly(glutamic acid) macromolecule [PMID 2407589, 9013615].
Each of PCCA, PCCB controls production of (S)-methylmalonyl-CoA(5-) [PMID 3460076, 8188292, 8434582].
SUOX controls production of sulfate [PMID 956383, 14729666, 16475804, 17459792]; hydrogen peroxide [PMID 956383, 16475804, 17459792].
2-oxobutanoate reacts with coenzyme A(4-) [PMID 283398, 2649080, 3718468, 9381974].
2-oxoglutarate(2-) reacts with 3-sulfino-L-alanine(1-) [PMID 3346220].
hydrogencarbonate reacts with propionyl-CoA(4-) [PMID 3460076, 8188292].
Each of glycine betaine, L-serine zwitterion reacts with L-homocysteine zwitterion.
L-homocysteine zwitterion reacts with S-methyl-L-methionine zwitterion.
Found in complexes with one another: BCKDHA, BCKDHB, DBT, DLD [PMID 3593587, 10745006, 14681455, 17329260].
Found in complexes with one another: MAT2A, MAT2B [PMID 14681455, 25075345].
Found in complexes with one another: PCCA, PCCB [PMID 6765947, 14681455, 20725044, 29033250].

Genes (22): AHCY, AHCYL1, AHCYL2, BCKDHA, BCKDHB, BHMT, BHMT2, CBS, CDO1, CTH, DBT, DLD, GOT1, MAT1A, MAT2A, MAT2B, MCEE, MMUT, MTR, PCCA, PCCB, SUOX
Small molecules (28): (R)-methylmalonyl-CoA(5-); (S)-methylmalonyl-CoA(5-); 2-oxobutanoate; 2-oxoglutarate(2-); 3-sulfinatopyruvate(2-); 3-sulfino-L-alanine(1-); L-cystathionine dizwitterion; L-cysteine zwitterion; L-glutamate(1-); L-homocysteine zwitterion; L-methionine zwitterion; L-serine zwitterion; N,N-dimethylglycine zwitterion; S-adenosyl-L-homocysteine zwitterion; S-adenosyl-L-methionine zwitterion; S-methyl-L-methionine zwitterion; adenosine; ammonium; coenzyme A(4-); glycine betaine; hydrogen peroxide; hydrogencarbonate; propionyl-CoA(4-); pyruvate; succinyl-CoA(5-); sulfate; sulfite; tetrahydrofolyl-poly(glutamic acid) macromolecule